Organism: Escherichia coli K-12
EC: 4.7.1.1

Reactions catalysed
α-D-Ribose 1-methylphosphonate 5-phosphate => Methane + α-D-Ribose 1,2-cyclic phosphate 5-phosphate

Function
Catalyzes the breakage of the C-P bond in alpha-D-ribose 1-methylphosphonate 5-phosphate (PRPn) forming alpha-D-ribose 1,2-cyclic phosphate 5-phosphate (PRcP).

Enzyme or complex: carbon-phosphorous lyase (phnJ, UniProt P16688)